RABEP1 (rabaptin, RAB GTPase binding effector protein 1)
Signalling relations curated in SPIKE. Organism: Homo sapiens.

- Interacts with: RAB5A (Y2H) [PMID 17145710]; GGA3 (Y2H) [PMID 12505986, 17145710]; AP1G2 (IP) [PMID 16713569]; AP1G1 (Y2H) [PMID 12505986, 17145710]; GGA2 (Y2H) [PMID 10747088, 12505986, 17145710]; GGA1 (Y2H) [PMID 17145710]; YWHAQ (Y2H) [PMID 17145710, 17353931]; YWHAG (Y2H) [PMID 15324660, 17145710, 17353931]